MRE11-complex (MRN complex)
Signalling relations curated in SPIKE. Organism: Homo sapiens.
Mre11
Nbs1
Rad50

- Complex with members: MRE11, RAD50, NBN